POP6 (SGD:S000003262)
GO-CAM causal activity model. Organism: Saccharomyces cerevisiae S288C.

Annotated activities:
- POP6 has RNA binding; input NME1 [PMID 26135751]
- POP6 has RNA binding; input RPR1 [PMID 26135751]
- POP6 acts in rRNA processing [PMID 9620854]
- POP6 acts in tRNA processing [PMID 9620854]
- POP6 acts in nuclear-transcribed mRNA catabolic process, RNase MRP-dependent (input CLB2) [PMID 14729943]
- POP6 acts in intronic box C/D snoRNA processing [PMID 18713869]
- POP6 has rRNA primary transcript binding [PMID 17881380]
Other statements:
- POP6 (contributes to ribonuclease MRP activity) [PMID 9620854]
- POP6 (contributes to ribonuclease P activity) [PMID 9620854]
- POP6 (located in cytosol) [PMID 22932476]
- POP6 (located in nucleus) [PMID 22932476]
- POP6 (part of nucleolar ribonuclease P complex) [PMID 9620854]
- POP6 (part of ribonuclease MRP complex) [PMID 17881380]
- POP6 (part of telomerase holoenzyme complex) [PMID 27156450]